One subsystem of iKS1317 (BioModels BIOMD0000001087), a genome-scale metabolic model of an unnamed organism: 14 reactions and 20 genes.
The model assigns no subsystems; reactions are grouped by the KEGG pathway of their KEGG reaction, so a group may be only a fragment of its pathway.

reaction | equation | compartment | EC | gene rule | PMID
aspartate kinase | L-Aspartate + ATP <-> 4-Phospho-L-aspartate + ADP | cytoplasm | 2.7.2.4 | SCO3615 | -
aspartate-semialdehyde dehydrogenase | L-Aspartate 4-semialdehyde + Nicotinamide adenine dinucleotide phosphate + Phosphate <-> 4-Phospho-L-aspartate + H+ + Nicotinamide adenine dinucleotide phosphate - reduced | cytoplasm | 1.2.1.11 | SCO2640 or SCO3614 | -
homoserine dehydrogenase (NADPH) | L-Homoserine + Nicotinamide adenine dinucleotide phosphate <-> L-Aspartate 4-semialdehyde + H+ + Nicotinamide adenine dinucleotide phosphate - reduced | cytoplasm | 1.1.1.3 | SCF51.19c or SCO5354 | -
dihydrodipicolinate synthase | L-Aspartate 4-semialdehyde + Pyruvate -> 2,3-Dihydrodipicolinate + H2O + H+ | cytoplasm | 4.3.3.7 | SCI7.07c or SCI7.30 or dapA or SCBAC8D1.05 | -
dihydrodipicolinate reductase (NADPH) | 2,3-Dihydrodipicolinate + H+ + Nicotinamide adenine dinucleotide phosphate - reduced -> H2O + Nicotinamide adenine dinucleotide phosphate + 2,3,4,5-Tetrahydrodipicolinate | cytoplasm | 1.17.1.8 | dapB | -
tetrahydrodipicolinate succinylase | H2O + Succinyl-CoA + 2,3,4,5-Tetrahydrodipicolinate -> Coenzyme A + N-Succinyl-2-L-amino-6-oxoheptanedioate | cytoplasm | 2.3.1.117 | SCI7.34c | -
succinyldiaminopimelate transaminase | 2-Oxoglutarate + N-Succinyl-LL-2,6-diaminoheptanedioate <-> L-Glutamate + N-Succinyl-2-L-amino-6-oxoheptanedioate | cytoplasm | 2.6.1.17 | argD or SCH10.36 | -
2,3,4,5-tetrahydrodipicolinate:NAD+ 4-oxidoreductase | H2O + Nicotinamide adenine dinucleotide + 2,3,4,5-Tetrahydrodipicolinate <-> 2,3-Dihydrodipicolinate + H+ + Nicotinamide adenine dinucleotide - reduced | cytoplasm | 1.17.1.8 | dapB | -
L-Homoserine:NAD+ oxidoreductase | L-Homoserine + Nicotinamide adenine dinucleotide <-> L-Aspartate 4-semialdehyde + H+ + Nicotinamide adenine dinucleotide - reduced | cytoplasm | 1.1.1.3 | SCF51.19c or SCO5354 | -
succinyl-diaminopimelate desuccinylase | H2O + N-Succinyl-LL-2,6-diaminoheptanedioate -> LL-2,6-Diaminoheptanedioate + Succinate | cytoplasm | 3.5.1.18 | SCO5139 | -
diaminopimelate epimerase | LL-2,6-Diaminoheptanedioate <-> meso-2,6-Diaminoheptanedioate | cytoplasm | 5.1.1.7 | dapF | -
UDP-N-acetylmuramoyl-L-alanyl-D-glutamyl-meso-2,6-diaminopimelate synthetase | meso-2,6-Diaminoheptanedioate + ATP + UDP-N-acetylmuramoyl-L-alanyl-D-glutamate -> ADP + H+ + Phosphate + UDP-N-acetylmuramoyl-L-alanyl-D-gamma-glutamyl-meso-2,6-diaminopimelate | cytoplasm | 6.3.2.13 | murE | -
UDP-N-acetylmuramoyl-L-alanyl-D-glutamyl-meso-2,6-diaminopimeloyl-D-alanyl-D-alanine synthetase | D-Alanyl-D-alanine + ATP + UDP-N-acetylmuramoyl-L-alanyl-D-gamma-glutamyl-meso-2,6-diaminopimelate -> ADP + H+ + Phosphate + UDP-N-acetylmuramoyl-L-alanyl-D-glutamyl-meso-2,6-diaminopimeloyl-D-alanyl-D-alanine | cytoplasm | 6.3.2.10 | SCO2088 | -
diaminopimelate decarboxylase | meso-2,6-Diaminoheptanedioate + H+ -> CO2 + L-Lysine | cytoplasm | 4.1.1.20 | SCO0315 or SCO5353 or SC9B5.05 | -

Genes: murE, SCO2088, SCO2640, SCO3614, SCO3615, SCO0315, SCO5353, SC9B5.05, dapF, dapB, SCI7.07c, SCI7.30, dapA, SCBAC8D1.05, SCF51.19c, SCO5354, SCO5139, argD, SCH10.36, SCI7.34c

Subsystem: Lysine biosynthesis